A biosynthetic gene cluster
Organism: Streptomyces clavuligerus ATCC 27064 (NCBI taxon 1901)
Biosynthetic class: terpene
Locus: DS570654.1, positions 64994-69969
Annotation: completeness unknown, quality questionable.

Genes, in cluster order
- SSCG_03686 (EDY50539.1): methyltransferase type 12
- SSCG_03687 (EDY50540.1): truncated pentalenene C13 hydroxylase. predicted role: biosynthetic, additional; domains p450
- SSCG_03688 (EDY50541.1): hypothetical protein. predicted role: biosynthetic; domains Terpene_synth_C
- SSCG_03689 (EDY50542.1): hypothetical protein
- SSCG_03690 (EDY50543.1): cytochrome P450 hydroxylase. predicted role: biosynthetic, additional; domains p450

References: PMID 21276937

This cluster makes (+)-T-muurolol (MIBiG BGC0000675).

Compounds
- (+)-T-muurolol: C15H26O, 222.1984 Da; SMILES CC1=C[C@@H]2[C@H](CC[C@@]([C@@H]2CC1)(C)O)C(C)C; bioactivity: antifungal; database ids pubchem:51394521